starch degradation locus of Bifidobacterium animalis subsp. animalis (PUL0142)
============================================================

Experimentally studied polysaccharide utilization locus (dbCAN-PUL).
Substrate: starch
Direction: degradation
Organism: Bifidobacterium animalis subsp. animalis
Genome: CP028460, 1843829-1850807
Loci: CNCMI4602_1497-CNCMI4602_1502
Evidence: sequence homology analysis
PMID: 30306201
CAZyme families: GH13_30
Paper: Staying alive: growth and survival of Bifidobacterium animalis subsp. animalis under in vitro and in vivo conditions. 30306201, Appl Microbiol Biotechnol. 2018 Dec;102(24):10645-10663. doi: 10.1007/s00253-018-9413-7. Epub 2018 Oct 10.

Members of the Bifidobacterium genus are widely used as probiotics in fermented milk products. Bifidobacterium animalis subsp. animalis CNCM I-4602 grows and survives poorly in reconstituted skimmed milk (RSM). Availing of genome and transcriptome information, this poor growth and survival phenotype in milk was substantially improved by the addition of certain compounds, such as yeast extract, uric acid, glutathione, cysteine, ferrous sulfate, and a combination of magnesium sulfate and manganese sulfate. Carbohydrate utilization of CNCM I-4602 was also investigated, allowing the identification of several carbohydrate utilization gene clusters, and highlighting this strain's inability to utilize lactose, unlike the type strain of this subspecies, B. animalis subsp. animalis ATCC25527 and the B. animalis subsp. lactis subspecies. In addition, the ability of B. animalis subsp. animalis CNCM I-4602 to colonize a murine model was investigated, which showed that this strain persists in the murine gut for a period of at least 4 weeks. Associated in vivo transcriptome analysis revealed that, among other genes, a gene cluster encoding a predicted type IVb tight adherence (Tad) pilus was upregulated, indicating that this extracellular structure plays a role in the colonization/adaptation of the murine gastrointestinal tract by this strain.

Genes in order:

CNCMI4602_1497, 1-837 (-): transporter, TC 3.A.1.1.45
CNCMI4602_1498, 837-1691 (-): transporter, TC 3.A.1.1.45
CNCMI4602_1499, 2155-3165 (+): transcription factor, LacI,DBD-SUPERFAMILY + 0036955
CNCMI4602_1501, 3515-4846 (-): transporter, TC 3.A.1.1.45
CNCMI4602_1502, 5204-6979 (+): CAZyme, GH13_30